One subsystem of Published model iCB925, a genome-scale metabolic model of an organism that the file does not name: 1 reaction and 2 genes.
The model file names no subsystems; reactions are grouped by the subsystem or pathway that their identifiers have in BiGG, VMH, KEGG or MetaCyc, so a group may be only a fragment of its pathway.

1. Trans,trans,cis-geranylgeranyl diphosphate synthase, EC 2.5.1.-
   frdp + ipdp → ppi + ttc-ggdp  (cytoplasm)
   Genes: Cbei_1192 or Cbei_1282

Genes: Cbei_1192, Cbei_1282

Subsystem: N-Glycan biosynthesis